Pyruvaldehyde (part 1 of 2)
Rattus norvegicus, Comparative Toxicogenomics Database, MeSH D011765

Pyruvaldehyde results in increased expression of mRNA:
- Acp5, Ctsk, Il1b, Il6, Oscar (PMID 31103701)
- Fn1, Tgfb1 (PMID 17635749)
- Nrf1, Vcam1 (PMID 23331247)
- Gpx1 (PMID 28919305)

Pyruvaldehyde results in increased expression of protein:
- Bax, Cycs, Ppid (PMID 34455488)
- Il1b, Tnf (PMID 23954466)
- Acp5 (PMID 31103701)
- Nos2 (PMID 20621070)
- Tgfb1 (PMID 17635749)

Pyruvaldehyde results in decreased expression of protein:
- Bcl2, Casp3, Casp9 (PMID 34455488)
- Il1b (PMID 28919305)

Pyruvaldehyde results in decreased activity of protein:
- Glo1 (PMID 28919305)
- Gsr (PMID 24831520)

Pyruvaldehyde results in decreased phosphorylation of protein:
- Gsk3b (PMID 34455488)
- Irs1 (PMID 23954466)

Pyruvaldehyde results in increased activity of protein:
- Hras (PMID 17635749)
- Rela (PMID 20621070)

Pyruvaldehyde affects the localization of protein:
- Nfe2l2 (PMID 23331247)
- Rela (PMID 20621070)

Pyruvaldehyde affects the expression of protein:
- Agt (PMID 24402234)

Pyruvaldehyde results in increased expression of protein modified form:
- Casp3 (PMID 20621070)

Pyruvaldehyde results in decreased secretion of protein:
- Ins1 (PMID 34455488)

Pyruvaldehyde results in decreased expression of mRNA:
- Ins2 (PMID 28919305)

Pyruvaldehyde results in increased phosphorylation of protein:
- Stat3 (PMID 34455488)

Interactions in context:
- AKR1A1 protein results in increased reduction of Pyruvaldehyde (PMID 29763686)
- [AKR1B8 protein co-treated with NADP] affects the reduction of Pyruvaldehyde (PMID 18845131)
- [Chloral Hydrate results in decreased activity of ALDH2 protein] which results in increased susceptibility to Pyruvaldehyde (PMID 21334317)
- [Disulfiram results in decreased activity of ALDH2 protein] which results in increased susceptibility to Pyruvaldehyde (PMID 21334317)
- Phosphocreatine inhibits the reaction [Pyruvaldehyde results in increased expression of BAX protein] (PMID 34455488)
- Phosphocreatine inhibits the reaction [Pyruvaldehyde results in decreased expression of BCL2 protein] (PMID 34455488)
- Phosphocreatine inhibits the reaction [Pyruvaldehyde results in decreased expression of CASP3 protein] (PMID 34455488)
- Phosphocreatine inhibits the reaction [Pyruvaldehyde results in increased expression of CASP3 protein modified form] (PMID 34455488)
- Phosphocreatine inhibits the reaction [Pyruvaldehyde results in decreased expression of CASP9 protein] (PMID 34455488)
- Phosphocreatine inhibits the reaction [Pyruvaldehyde results in increased expression of CYCS protein] (PMID 34455488)
- diphenyleneiodonium inhibits the reaction [Pyruvaldehyde results in increased expression of FN1 mRNA] (PMID 17635749)
- manumycin inhibits the reaction [Pyruvaldehyde results in increased expression of FN1 mRNA] (PMID 17635749)
- SB 203580 inhibits the reaction [Pyruvaldehyde results in increased expression of FN1 mRNA] (PMID 17635749)
- magnolol inhibits the reaction [Pyruvaldehyde results in decreased activity of GLO1 protein] (PMID 28919305)
- pimagedine inhibits the reaction [Pyruvaldehyde results in decreased activity of GLO1 protein] (PMID 28919305)
- magnolol promotes the reaction [Pyruvaldehyde results in increased expression of GPX1 mRNA] (PMID 28919305)
- pimagedine inhibits the reaction [Pyruvaldehyde results in increased expression of GPX1 mRNA] (PMID 28919305)
- Phosphocreatine inhibits the reaction [Pyruvaldehyde results in decreased phosphorylation of GSK3B protein] (PMID 34455488)
- GSTA5 protein results in increased susceptibility to Pyruvaldehyde (PMID 12076520)
- magnolol inhibits the reaction [Pyruvaldehyde results in decreased expression of IL1B protein] (PMID 28919305)
- monascin inhibits the reaction [Pyruvaldehyde results in increased expression of IL1B protein] (PMID 23954466)
- pimagedine inhibits the reaction [Pyruvaldehyde results in decreased expression of IL1B protein] (PMID 28919305)
- PPARG mutant form inhibits the reaction [monascin inhibits the reaction [Pyruvaldehyde results in increased expression of IL1B protein]] (PMID 23954466)
- PPARG mutant form inhibits the reaction [Rosiglitazone inhibits the reaction [Pyruvaldehyde results in increased expression of IL1B protein]] (PMID 23954466)
- Rosiglitazone inhibits the reaction [Pyruvaldehyde results in increased expression of IL1B protein] (PMID 23954466)
- Phosphocreatine inhibits the reaction [Pyruvaldehyde results in decreased secretion of INS1 protein] (PMID 34455488)
- Pyruvaldehyde results in decreased secretion of and results in decreased expression of INS1 protein (PMID 23954466)
- magnolol inhibits the reaction [Pyruvaldehyde results in decreased expression of INS2 mRNA] (PMID 28919305)
- Phosphocreatine inhibits the reaction [Pyruvaldehyde results in decreased phosphorylation of IRS1 protein] (PMID 34455488)
- NOS2 protein affects the susceptibility to Pyruvaldehyde (PMID 20621070)
- pyrrolidine dithiocarbamic acid inhibits the reaction [Pyruvaldehyde results in increased expression of NOS2 protein] (PMID 20621070)
- monascin inhibits the reaction [Pyruvaldehyde results in increased expression of NRF1 mRNA] (PMID 23331247)
- Silymarin inhibits the reaction [Pyruvaldehyde results in increased expression of NRF1 mRNA] (PMID 23331247)
- Tretinoin inhibits the reaction [monascin inhibits the reaction [Pyruvaldehyde results in increased expression of NRF1 mRNA]] (PMID 23331247)
- [magnolol co-treated with Pyruvaldehyde] results in increased expression of PDX1 mRNA (PMID 28919305)
- PPARG mutant form inhibits the reaction [monascin inhibits the reaction [Pyruvaldehyde results in decreased uptake of 2-(N-(7-nitrobenz-2-oxa-1,3-diazol-4-yl)amino)-2-deoxyglucose]] (PMID 23954466)
- PPARG mutant form inhibits the reaction [monascin inhibits the reaction [Pyruvaldehyde results in increased expression of TNF protein]] (PMID 23954466)
- PPARG mutant form inhibits the reaction [Rosiglitazone inhibits the reaction [Pyruvaldehyde results in decreased uptake of 2-(N-(7-nitrobenz-2-oxa-1,3-diazol-4-yl)amino)-2-deoxyglucose]] (PMID 23954466)
- PPARG mutant form inhibits the reaction [Rosiglitazone inhibits the reaction [Pyruvaldehyde results in increased expression of TNF protein]] (PMID 23954466)
- [magnolol co-treated with Pyruvaldehyde] results in increased expression of PPARGC1A protein (PMID 28919305)
- [pimagedine co-treated with Pyruvaldehyde] results in increased expression of PPARGC1A protein (PMID 28919305)
- Phosphocreatine inhibits the reaction [Pyruvaldehyde results in increased expression of PPID protein] (PMID 34455488)
- pyrrolidine dithiocarbamic acid inhibits the reaction [Pyruvaldehyde affects the localization of RELA protein] (PMID 20621070)
- pyrrolidine dithiocarbamic acid inhibits the reaction [Pyruvaldehyde results in increased activity of RELA protein] (PMID 20621070)
- [magnolol co-treated with Pyruvaldehyde] results in increased expression of SIRT1 protein (PMID 28919305)
- [pimagedine co-treated with Pyruvaldehyde] results in increased expression of SIRT1 protein (PMID 28919305)
- Phosphocreatine inhibits the reaction [Pyruvaldehyde results in increased phosphorylation of STAT3 protein] (PMID 34455488)
- diphenyleneiodonium inhibits the reaction [Pyruvaldehyde results in increased expression of TGFB1 mRNA] (PMID 17635749)
- diphenyleneiodonium inhibits the reaction [Pyruvaldehyde results in increased expression of TGFB1 protein] (PMID 17635749)
- monascin inhibits the reaction [Pyruvaldehyde results in increased expression of TNF protein] (PMID 23954466)
- Rosiglitazone inhibits the reaction [Pyruvaldehyde results in increased expression of TNF protein] (PMID 23954466)
- Silymarin inhibits the reaction [Pyruvaldehyde results in increased expression of VCAM1 mRNA] (PMID 23331247)

Effects on cell and tissue processes:
- Pyruvaldehyde results in decreased aconitate hydratase activity, in Brain, Mitochondria (PMID 24831520)
- Phosphocreatine inhibits the reaction [Pyruvaldehyde results in decreased activation of protein kinase B activity], in Insulin-Secreting Cells, Cell Line, Tumor (PMID 34455488)
- Pyruvaldehyde results in decreased activation of protein kinase B activity, in Insulin-Secreting Cells, Cell Line, Tumor (PMID 34455488)
- Phosphocreatine inhibits the reaction [Pyruvaldehyde results in decreased aerobic respiration], in Insulin-Secreting Cells, Cell Line, Tumor, Mitochondria (PMID 34455488)
- Pyruvaldehyde results in decreased aerobic respiration, in Insulin-Secreting Cells, Cell Line, Tumor, Mitochondria (PMID 34455488)
- magnolol inhibits the reaction [Pyruvaldehyde results in increased apoptotic process], in Pancreas, Islets of Langerhans, Cell Line, Tumor (PMID 28919305)
- Pyruvaldehyde results in increased apoptotic process, in Pancreas, Insulin-Secreting Cells, Cells, Cultured (PMID 11331073)
- Pyruvaldehyde results in increased apoptotic process, in Pancreas, Insulin-Secreting Cells, Cell Line, Tumor (PMID 11331073)
- Pyruvaldehyde results in increased apoptotic process, in Pancreas, Islets of Langerhans, Cell Line, Tumor (PMID 28919305)
- Pyruvaldehyde results in increased bone resorption, in Tibia (PMID 31103701)
- Pyruvaldehyde results in decreased bone trabecula formation, in Tibia (PMID 31103701)
- pimagedine inhibits the reaction [[Pyruvaldehyde affects cellular calcium ion homeostasis] which results in increased abundance of Calcium], in Myocytes, Cardiac, Cells, Cultured, Intracellular Space (PMID 38555048)
- Pyruvaldehyde affects cellular calcium ion homeostasis, in Myocytes, Cardiac, Cells, Cultured (PMID 38555048)
- [Pyruvaldehyde affects cellular calcium ion homeostasis] which results in increased abundance of Calcium, in Myocytes, Cardiac, Cells, Cultured, Intracellular Space (PMID 38555048)
- Verapamil inhibits the reaction [[Pyruvaldehyde affects cellular calcium ion homeostasis] which results in increased abundance of Calcium], in Myocytes, Cardiac, Cells, Cultured, Intracellular Space (PMID 38555048)
- Pyruvaldehyde results in increased glutathione peroxidase activity, in Brain, Mitochondria (PMID 24831520)
- Pyruvaldehyde results in increased hydrogen peroxide biosynthetic process, in Brain, Mitochondria (PMID 24831520)
- magnolol inhibits the reaction [Pyruvaldehyde results in decreased insulin secretion], in Pancreas, Islets of Langerhans, Cell Line, Tumor (PMID 28919305)
- pimagedine inhibits the reaction [Pyruvaldehyde results in decreased insulin secretion], in Pancreas, Islets of Langerhans, Cell Line, Tumor (PMID 28919305)
- Pyruvaldehyde results in decreased insulin secretion, in Pancreas, Islets of Langerhans, Cell Line, Tumor (PMID 28919305)
- Pyruvaldehyde results in increased necrotic cell death, in Heart (PMID 38555048)
- Phosphocreatine inhibits the reaction [Pyruvaldehyde results in increased negative regulation of cell population proliferation], in Insulin-Secreting Cells, Cell Line, Tumor (PMID 34455488)
- Pyruvaldehyde results in increased negative regulation of cell population proliferation, in Insulin-Secreting Cells, Cell Line, Tumor (PMID 34455488)
- Phosphocreatine inhibits the reaction [Pyruvaldehyde results in increased negative regulation of cell size], in Insulin-Secreting Cells, Cell Line, Tumor (PMID 34455488)
- Pyruvaldehyde results in increased negative regulation of cell size, in Insulin-Secreting Cells, Cell Line, Tumor (PMID 34455488)
- Phosphocreatine inhibits the reaction [Pyruvaldehyde results in increased negative regulation of mitochondrial membrane potential], in Insulin-Secreting Cells, Cell Line, Tumor, Mitochondria (PMID 34455488)
- Pyruvaldehyde results in increased negative regulation of mitochondrial membrane potential, in Insulin-Secreting Cells, Cell Line, Tumor, Mitochondria (PMID 34455488)
- Phosphocreatine inhibits the reaction [Pyruvaldehyde results in increased negative regulation of mitochondrion organization], in Insulin-Secreting Cells, Cell Line, Tumor, Mitochondria (PMID 34455488)
- Pyruvaldehyde results in increased negative regulation of mitochondrion organization, in Insulin-Secreting Cells, Cell Line, Tumor, Mitochondria (PMID 34455488)
- Pyruvaldehyde results in decreased osteoblast differentiation, in Tibia (PMID 31103701)
- Pyruvaldehyde results in increased osteoclast proliferation, in Tibia (PMID 31103701)
- Pyruvaldehyde results in decreased oxidoreductase activity, in Liver, Mitochondria (PMID 34634269)
- Phosphocreatine inhibits the reaction [Pyruvaldehyde results in increased positive regulation of apoptotic process], in Insulin-Secreting Cells, Cell Line, Tumor (PMID 34455488)
- Pyruvaldehyde results in increased positive regulation of apoptotic process, in Insulin-Secreting Cells, Cell Line, Tumor (PMID 34455488)
- Amitrole promotes the reaction [Pyruvaldehyde results in increased positive regulation of cell death], in Hepatocytes, Cells, Cultured (PMID 25446858)
- caffeic acid inhibits the reaction [Amitrole promotes the reaction [Pyruvaldehyde results in increased positive regulation of cell death]], in Hepatocytes, Cells, Cultured (PMID 25446858)
- caffeic acid inhibits the reaction [Glutathione deficiency promotes the reaction [Pyruvaldehyde results in increased positive regulation of cell death]], in Hepatocytes, Cells, Cultured (PMID 25446858)
- caffeic acid inhibits the reaction [Hydrogen Peroxide promotes the reaction [Pyruvaldehyde results in increased positive regulation of cell death]], in Hepatocytes, Cells, Cultured (PMID 25446858)
- caffeic acid inhibits the reaction [Pyruvaldehyde results in increased positive regulation of cell death], in Hepatocytes, Cells, Cultured (PMID 25446858)
- ethyl ferulate inhibits the reaction [Amitrole promotes the reaction [Pyruvaldehyde results in increased positive regulation of cell death]], in Hepatocytes, Cells, Cultured (PMID 25446858)
- ethyl ferulate inhibits the reaction [Glutathione deficiency promotes the reaction [Pyruvaldehyde results in increased positive regulation of cell death]], in Hepatocytes, Cells, Cultured (PMID 25446858)
- ethyl ferulate inhibits the reaction [Hydrogen Peroxide promotes the reaction [Pyruvaldehyde results in increased positive regulation of cell death]], in Hepatocytes, Cells, Cultured (PMID 25446858)
- ethyl ferulate inhibits the reaction [Pyruvaldehyde results in increased positive regulation of cell death], in Hepatocytes, Cells, Cultured (PMID 25446858)
- ferulaldehyde inhibits the reaction [Amitrole promotes the reaction [Pyruvaldehyde results in increased positive regulation of cell death]], in Hepatocytes, Cells, Cultured (PMID 25446858)
- ferulaldehyde inhibits the reaction [Glutathione deficiency promotes the reaction [Pyruvaldehyde results in increased positive regulation of cell death]], in Hepatocytes, Cells, Cultured (PMID 25446858)
- ferulaldehyde inhibits the reaction [Hydrogen Peroxide promotes the reaction [Pyruvaldehyde results in increased positive regulation of cell death]], in Hepatocytes, Cells, Cultured (PMID 25446858)
- ferulaldehyde inhibits the reaction [Pyruvaldehyde results in increased positive regulation of cell death], in Hepatocytes, Cells, Cultured (PMID 25446858)
- ferulic acid inhibits the reaction [Amitrole promotes the reaction [Pyruvaldehyde results in increased positive regulation of cell death]], in Hepatocytes, Cells, Cultured (PMID 25446858)
- ferulic acid inhibits the reaction [Glutathione deficiency promotes the reaction [Pyruvaldehyde results in increased positive regulation of cell death]], in Hepatocytes, Cells, Cultured (PMID 25446858)
- ferulic acid inhibits the reaction [Hydrogen Peroxide promotes the reaction [Pyruvaldehyde results in increased positive regulation of cell death]], in Hepatocytes, Cells, Cultured (PMID 25446858)
- ferulic acid inhibits the reaction [Pyruvaldehyde results in increased positive regulation of cell death], in Hepatocytes, Cells, Cultured (PMID 25446858)
- Glutathione deficiency promotes the reaction [Pyruvaldehyde results in increased positive regulation of cell death], in Hepatocytes, Cells, Cultured (PMID 25446858)
- Hydrogen Peroxide promotes the reaction [Pyruvaldehyde results in increased positive regulation of cell death], in Hepatocytes, Cells, Cultured (PMID 25446858)
- methyl ferulate inhibits the reaction [Amitrole promotes the reaction [Pyruvaldehyde results in increased positive regulation of cell death]], in Hepatocytes, Cells, Cultured (PMID 25446858)
- methyl ferulate inhibits the reaction [Glutathione deficiency promotes the reaction [Pyruvaldehyde results in increased positive regulation of cell death]], in Hepatocytes, Cells, Cultured (PMID 25446858)
